# ADRA1A-CAVIN4 complex

Organism: Homo sapiens
Source: CORUM
Cell line: COS cells
Purification: coimmunoprecipitation
Reference: PMID 24567387

The actions of catecholamines on adrenergic receptors (ARs) induce sympathetic responses, and sustained activation of the sympathetic nervous system results in disrupted circulatory homeostasis. In cardiomyocytes, alpha1-ARs localize to flask-shaped membrane microdomains known as "caveolae." Caveolae require both caveolin and cavin proteins for their biogenesis and function. MURC/Cavin-4 bound to alpha1A- and alpha1B-ARs as well as ERK1/2 in caveolae, and spatiotemporally modulated MEK/ERK signaling in response to alpha1-AR stimulation. Thus, MURC/Cavin-4 facilitates ERK1/2 recruitment to caveolae and efficient alpha1-AR signaling mediated by caveolae in cardiomyocytes (PMID: 24567387).

Subunits (2):
- ADRA1A (adrenoceptor alpha 1A): Alpha-1A adrenergic receptor
- CAVIN4 (caveolae associated protein 4): Caveolae-associated protein 4

Functions: caveola; G protein-coupled receptor signaling pathway; ERK1 and ERK2 cascade; adrenergic receptor signaling pathway
